IFI16: innate immunity interactions
Curated in InnateDB. Organism: Homo sapiens.

CASP1 interacts with IFI16 (physical association). anti bait coimmunoprecipitation, endothelial cell, microvascular endothelial cell, PMID 21575908
Complex of 3 interactors (physical association). anti bait coimmunoprecipitation, endothelial cell, microvascular endothelial cell, PMID 21575908
IFI16 interacts with IFI16 (self interaction). cross-linking study, fibroblast, PMID 24237704
IFI16 interacts with IFNA4 (physical association; IFNA4 dna). affinity chromatography technology, monocyte, peripheral blood, PMID 25002588
IFI16 interacts with MB21D1 (physical association). anti bait coimmunoprecipitation, fibroblast, foreskin fibroblast cell line, PMID 25831530
IFI16 interacts with Tmem173 (physical association). anti tag coimmunoprecipitation, monocyte, peripheral blood, PMID 20890285; pull down, monocyte, peripheral blood, PMID 20890285
POPDC3 interacts with IFI16 (physical association). pull down, PMID 24531343; anti tag coimmunoprecipitation, epithelial cell, embryonic kidney cell line, PMID 24531343
PYCARD interacts with IFI16 (physical association). anti bait coimmunoprecipitation, endothelial cell, microvascular endothelial cell, PMID 21575908
SMARCA4 interacts with IFI16 (physical association; IFI16 dna). chromatin immunoprecipitation assays, fibrosarcoma cell line, PMID 16195385; chromatin immunoprecipitation assays, epithelial cell, cervical cancer cell line, PMID 17182572
STAT3 interacts with IFI16 (physical association; IFI16 dna). chromatin immunoprecipitation assays, epithelial cell, adrenocortical carcinoma cell, PMID 17182572
TMEM173 interacts with IFI16 (physical association). anti bait coimmunoprecipitation, monocyte, peripheral blood, PMID 20890285; anti tag coimmunoprecipitation, monocyte, peripheral blood, PMID 20890285; pull down, monocyte, peripheral blood, PMID 20890285
TP53 interacts with IFI16 (physical association). affinity chromatography technology, PMID 11146555; pull down, PMID 21397192